Organism: Homo sapiens
Source: CORUM
Cell line: HeLa cells
Purification: anti bait coimmunoprecipitation; molecular sieving
Reference: PMID 19417104

Subunits (3):
- SMG1 (SMG1 nonsense mediated mRNA decay associated PI3K related kinase): Serine/threonine-protein kinase SMG1
- SMG9 (SMG9 nonsense mediated mRNA decay factor): Nonsense-mediated mRNA decay factor SMG9
- SMG8 (SMG8 nonsense mediated mRNA decay factor): Nonsense-mediated mRNA decay factor SMG8

Complex: SMG1 complex
SMG-9 is required for association of SMG-1 with SMG-8.
Synonyms: SMG1-SMG8-SMG9 complex
Functions: protein serine/threonine kinase activity; cytoplasm; regulation of nuclear-transcribed mRNA catabolic process, nonsense-mediated decay
